Pathway figure: Simplified model of the signaling pathways regulating radiation-induced bystander effects
Paper: Radiation-induced bystander signaling pathways in human fibroblasts: a role for interleukin-33 in the signal transmission. Vladimir N. Ivanov, et al. Cell Signal. ;22(7):1076-1087. PMC2860693, F8
Candidate Homo sapiens genes, from OCR of the figure and alias matching: TNF, IL33, IL6, ATM, IGFBP3, IGF1, ST2, IGF1R, CAT, LEF1, JAK2, STAT3, MT-CO2

Caption: A simplified model of the signaling pathways regulating radiation-induced bystander effects. DNA damage induces ATM activation in α-particle irradiated cells. ATM further activates the NF-κB pathway, which targets gene expression of numerous cytokines and COX2. Cytokines initiate specific signaling pathways in directly irradiated and bystander cells resulting in the secondary activation of IKK-NF-κB, JAK2-STAT3 and the MAPK pathways with the subsequent induction of cytokine, COX2 and iNOS gene expression. COX-2-produced PGE2 is involved in regulation of ROS production, iNOS controls synthesis of NO. Effects of ROS and NO in the mitochondrial damage and bystander response were previously described []. On the other hand, NF-κB regulates expression of numerous genes controlling a general cell survival and anti-apoptotic activity. Exogenous IGF-1 via ligation of IGF-1R activates the PI3K-AKT pathway that using suppression of GSK3β stabilizes β-catenin protein levels; LEF1--β-catenin heterodimer goes to the nucleus and further controls gene expression. Furthermore, AKT controls numerous general metabolic, survival and anti-apoptotic functions in the cell. IGFBP-3 stabilizes the exogenous IGF-1 and extends its action time further activating the basal PI3K-AKT pathway.
